MNXR163036: Efflux of triol metabolite of pravastatin into bile

Reaction: H(+) (MNXM1) [side 1] + ADP (MNXM40333) [side 1] + Triol metabolite of pravastatin (MNXM744924) [side 2] + phosphate (MNXM9) [side 1] = ATP (MNXM3) [side 1] + Triol metabolite of pravastatin (MNXM744924) [side 1] + H2O (WATER) [side 1]
Mass and charge balanced. Transport between compartments.
Compounds:
- H(+) (MNXM1; mnx:PROTON), H, charge 1, SMILES [H+]
- ADP (MNXM40333; chebi:456216), C10H12N5O10P2, charge -3, SMILES NC1=NC=NC2=C1N=CN2[C@@H]1O[C@H](COP(=O)([O-])OP(=O)([O-])[O-])[C@@H](O)[C@H]1O
- Triol metabolite of pravastatin (MNXM744924; biggM:tripvs), C23H37NaO9, charge 0, SMILES CCC(C)C(=O)OC1CC(O)C(O)C2=CC(O)C(C)C(CCC(O)CC(O)CC(=O)O[Na])C21
- phosphate (MNXM9; chebi:43474), HO4P, charge -2, SMILES [H]OP(=O)([O-])[O-]
- ATP (MNXM3; chebi:30616), C10H12N5O13P3, charge -4, SMILES NC1=NC=NC2=C1N=CN2[C@@H]1O[C@H](COP(=O)([O-])OP(=O)([O-])OP(=O)([O-])[O-])[C@@H](O)[C@H]1O
- H2O (WATER; mnx:WATER), H2O, charge 0, SMILES [H]O[H]

The same reaction in each source database:
- BiGG TRIPVSteb (Efflux of triol metabolite of pravastatin into bile): ADP C10H12N5O10P2 [cytosol] + H+ [cytosol] + Phosphate [cytosol] + Triol metabolite of pravastatin [extracellular] = ATP C10H12N5O13P3 [cytosol] + H2O H2O [cytosol] + Triol metabolite of pravastatin [cytosol]
